A drug

Properties
  Formula: C16H10ClN2O3. K
  Exact mass: 352.0017
  Mol weight: 352.81

Efficacy
  Minor tranquilizer

Pathways of the targets
  Neuroactive ligand-receptor interaction (hsa04080)
  GABAergic synapse (hsa04727)

Class
  Neuropsychiatric agent
  DG01914  Anxiolytics, benzodiazepine derivatives

The drug described above: Clorazepate monopotassium (USAN)
KEGG drug D03562

Classification
  Anatomical Therapeutic Chemical (ATC) classification > N NERVOUS SYSTEM > N05 PSYCHOLEPTICS > N05B ANXIOLYTICS > N05BA Benzodiazepine derivatives > N05BA05 Potassium clorazepate
  Drug groups > Neuropsychiatric agent > DG01914  Anxiolytics, benzodiazepine derivatives > DG01218  Clorazepic acid
  Target-based classification of drugs > Ion channels > Ligand-gated ion channels > GABA (ionotropic) > GABR

Comment
  Benzodiazepine derivative
  ATC code: N05BA05
  Chemical structure group: DG01218
  Product (DG01218): D00694<JP/US>

Cross-references
  CAS: 5991-71-9
  PubChem: 17397682
  LigandBox: D03562
  NIKKAJI: J8.329A
